A compound

## Properties
- Formula: C6H12O6
- Exact mass: 180.0634
- Mol weight: 180.16

## Reactions
- Lactose + H2O <=> D-Glucose + this compound (R01100, EC 3.2.1.108, 3.2.1.23)
- Lactose + H2O <=> D-Glucose + this compound (R06114, EC 3.2.1.108, 3.2.1.23)
- Galactosylceramide + H2O <=> N-Acylsphingosine + this compound (R12970, EC 3.2.1.62)

Name of this compound: beta-D-Galactose
KEGG compound C00962

## Comment
- D-Galactose

## Cross-references
- CAS: 7296-64-2
- PubChem: 4213
- PDB-CCD: GAL[PDBj]
